Relations of Homo sapiens PYGM in HumanCyc, through Pathway Commons
The pairs below are inferred automatically from reactions and complexes. Any citations are for those, not for the pair itself.

PYGM catalyses a step that follows the step catalysed by AGL [PMID 2961257, 3466902]; DNM1 [PMID 3466902]; DNM1L [PMID 3466902]; DNM2 [PMID 3466902]; DNM3 [PMID 3466902]; LHPP [PMID 656444, 2667896, 3466902, 4130389, 6022858, 10949035 and 3 more]; LSG1 [PMID 3466902]; MTG1 [PMID 3466902]; NAXD [PMID 3466902, 21994945]; NOCT [PMID 3466902, 31147539]; NTPCR [PMID 3466902, 17291528]; PPA1 [PMID 656444, 2667896, 3346228, 3466902, 4130389, 6022858 and 6 more]; PPA2 [PMID 3466902]; PRUNE1 [PMID 3466902].
PYGM catalyses a step that precedes the step catalysed by AGL [PMID 2961257, 3466902]; GDPGP1 [PMID 3466902, 21507950]; PGM2L1 [PMID 3466902]; UGP2 [PMID 2667896, 3346228, 3466902, 5348606, 5427280, 8631325 and 2 more].
PYGM controls production of alpha-D-Glcp-(1->4)-alpha-D-Glcp-(1->4)-alpha-D-Glcp-(1->4)-D-Glcp.